A lipid-related gene of Mus musculus (LIPID MAPS Proteome Database).

GO function: G-protein coupled receptor activity (IEA)
GO process: actin cytoskeleton reorganization (IEA); activation of Rho GTPase activity (IEA); positive regulation of cAMP biosynthetic process (IEA); positive regulation of stress fiber assembly (IEA); response to acidic pH (IEA)
GO component: integral component of membrane (IEA); plasma membrane (IEA)
Domains: G protein-coupled receptor, rhodopsin-like; GPCR, rhodopsin-like, 7TM; Psychosine receptor

The entry described above is Gpr65, G-protein coupled receptor 65 (Mus musculus).